Candidate Homo sapiens genes, from OCR of the figure and alias matching: GSK3B, BCL2, XIAP
Candidate Mus musculus genes, from OCR of the figure and alias matching: Bcl2, Bc1, Xiap

Caption: Mechanism of Action of GSK-3ß and 9-ING-41 (GSK-3ß inhibitor). 9-ING-41 is a small-molecule potent selective GSK-3β inhibitor with preclinical antitumor activity against several tumor types. 9-ING-41 downregulates oncogenic pathways that lead to chemotherapy and drug resistance including: (1) NF-κB pathway; (2) DNA damage response (DDR) pathway. Suppressing these pathways may restore responsiveness of resistant tumors to chemotherapy and radiation therapy.
Paper: Malignant glioma subset from actuate 1801: Phase I/II study of 9-ING-41, GSK-3β inhibitor, monotherapy or combined with chemotherapy for refractory malignancies. Yazmin Odia, et al. Neurooncol Adv. 2022 Jan-Dec;4(1):vdac012. PMC8989389, F1
Pathway figure: Malignant glioma subset from actuate 1801: Phase I/II study of 9-ING-41, GSK-3B inhibitor, monotherapy or combined with chemotherapy for refractory malignancies
